Ketoconazole
Cavia porcellus, Comparative Toxicogenomics Database, MeSH D007654

Interactions in context:
- Ketoconazole binds to and results in increased activity of AHR protein (PMID 17283379, 25000292)
- [Ketoconazole binds to and results in increased activity of AHR protein] results in increased activity of [AHR protein binds to ARNT protein] (PMID 17283379)
- Ketoconazole inhibits the reaction [Tetrachlorodibenzodioxin binds to AHR protein] (PMID 25000292)

Effects on cell and tissue processes:
- Ketoconazole results in increased negative regulation of voltage-gated potassium channel activity involved in ventricular cardiac muscle cell action potential repolarization, in Heart (PMID 25822712)
